SNAP91 (synaptosomal-associated protein, 91kDa homolog (mouse))
Signalling relations curated in SPIKE. Organism: Homo sapiens.

Interacts with: HLA-B (IP) [PMID 17353931]; MAP4K4 [PMID 14743216]; ARRB1 (IP) [PMID 17620599]; PINX1 (IP) [PMID 17353931]; HNF1A (IP) [PMID 17353931]; IKBKG [PMID 14743216]; CAMK2A (IP) [PMID 17353931]; RIOK3 (IP) [PMID 17353931]; NOX5 [PMID 17346712]; SENP6 (Y2H) [PMID 16169070]; NFKBIB [PMID 14743216]; IKBKE [PMID 14743216]; EGFR (IP) [PMID 14960328]; CCP110 (Y2H) [PMID 16760425]; TAB2 [PMID 14743216]; MAP3K3 [PMID 14743216]; TAB1 [PMID 14743216]; PRIM1 [PMID 14743216]; MPRIP [PMID 14743216]; CACNA1C [PMID 15140941]; ARRB2 (IP) [PMID 17620599]; CHUK [PMID 14743216]; TAP1 [PMID 14594800]; TNFRSF1B [PMID 14743216]; TNFRSF1A [PMID 14743216]
Interacts with: TRAF2 [PMID 14743216]; TRAF6 [PMID 14743216]; MRPL20 (Y2H) [PMID 16169070]; NFKBIE [PMID 14743216]; NFKB2 [PMID 14743216]; RIPK2 [PMID 14743216]; IKBKB [PMID 14743216]; IFT54 (Y2H) [PMID 17043677, 17145710]; TBK1 [PMID 14743216]; OBSCN [PMID 11448995]; NFKBIA [PMID 14743216]; MAP3K1 [PMID 14743216]; CROT [PMID 14743216]